Reaction catalysed:
- chorismate + H2O = (3R,4R)-3,4-dihydroxy-3,4-dihydrobenzoate + pyruvate
Rhea reactions: chorismate + H2O = (3R,4R)-3,4-dihydroxy-3,4-dihydrobenzoate + pyruvate (RHEA:38319)

Swiss-Prot proteins (2 in 2 organisms):
- Streptomyces hygroscopicus: fkbO (Q9KID9)
- Streptomyces rapamycinicus (strain ATCC 29253 / DSM 41530 / NRRL 5491 / AYB-994) (Streptomyces hygroscopicus (strain ATCC 29253)): rapK (Q54305)

This is EC 3.3.2.13, chorismatase.
Other names: chorismate/3,4-dihydroxycyclohexa-1,5-dienoate synthase
Class: Hydrolases (EC 3.-.-.-) > Acting on ether bonds (EC 3.3.-.-) > Ether hydrolases (EC 3.3.2.-)
Comments:
- The enzyme found in several bacterial species is involved in the biosynthesis of macrocyclic polyketides.
